EC 1.4.1.1: alanine dehydrogenase (BRENDA) (part 3 of 9)
Reaction: L-alanine + H2O + NAD+ = pyruvate + NH3 + NADH + H+

Substrates and products (continued):
- L-Ala + H2O + NAD+ <=> pyruvate + NH3 + NADH; further papers [Sawa 1994, Sulzman 1973, Muresan 1983, Mueller 1982, BRENDA reference 349567, Vali 1980, Keradjopoulos 1980, Aharonowitz 1980, Keradjopoulos 1979, Ohashima 1979, Kim 1977, Rowell 1976, Keradjopoulos 1974, McCowen 1974, Graefe 1974, Borris 1969, Keradjopoulos 1977, Laue 2000, Hutter 1998, Allaway 2000, Irwin 2001, Williamson 1974, Smith 1993, Delforge 1997, Hutter 1999]
- L-Ala + H2O + NAD+ <=> pyruvate + NH3 + NADH; further papers [Sedelnikova 1998, Kim 1998, Feng 2002, Vadas 2002, Galkin 1999, Usha 2002, Chowdhury 1998, Hutter B; Dick T 1989, Siranosian 1993, Berberich 1968, Brunhuber 1994, Schröder 2004, Bae 2003, Baysal 2002, Agren 2008]
- L-Ala + H2O + NAD+ <=> pyruvate + NH3 + NADH (absolutely specific for L-Ala in oxidative deamination); Cunninghamella elegans [El-Awamry 1989]
- L-Ala + H2O + NAD+ <=> pyruvate + NH3 + NADH (highly specific for L-Ala); Thermus thermophilus, Mycobacterium tuberculosis, Kitasatospora aureofaciens, Anabaena cylindrica [Brunhuber 1994]
- L-Ala + H2O + NAD+ <=> pyruvate + NH3 + NADH (rate of the deaminating reaction is only 2.2% of the aminating reaction); Pseudomonas sp., Pseudomonas sp. MA [Bellion 1987]
- L-Ala + H2O + NAD+ <=> pyruvate + NH3 + NADH (specific for L-Ala); Methanococcus maripaludis [Moore 2005]
- L-Ala + H2O + NAD+ <=> pyruvate + NH3 + NADH (the reaction rate for deamination of pyruvate at the optimum is about 2.8times higher than that for amination of L-Ala at the optimum); Lysinibacillus sphaericus [Ohshima 1990]
- L-Ala + H2O + NADP+ -> pyruvate + NH3 + NADPH (7% of the activity with NAD+); Klebsiella aerogenes [Chowdhury 1998]
- L-Ala + H2O + NADP+ -> pyruvate + NH3 + NADPH (wild-type enzyme and mutant enzyme R199I acts specifically on NAD+, mutant enzyme I198R is also active with NADP+); Phormidium lapideum, Phormidium lapideum Ac10 [Ashida 2004]
- L-Ala + H2O + NADP+ -> pyruvate + NH3 + NADPH (wild-type enzyme shows high activity with NAD+ and low activity with NADP+. The mutant enzymes D198G, D198A, D198V and D198L show higher efficiency with NADP+ than with NAD+ as coenzyme); Shewanella sp., Shewanella sp. Ac10 [Ashida 2004]
- L-Ala + H2O + NADP+ <=> pyruvate + NH3 + NADPH (2.5% of the activity with NAD+); Mycobacterium tuberculosis [Hutter 1999]
- L-Ala + H2O + NADP+ <=> pyruvate + NH3 + NADPH (in the reverse direction NADPH reacts at 1.6% of the activity with NADH); Mycobacterium tuberculosis [Hutter 1999]
- L-Ala + H2O + nicotinamide guanine dinucleotide -> ? (59.9% of the activity with NAD+); Kitasatospora aureofaciens [Vancurova 1989]
- L-Ala + H2O + nicotinamide guanine dinucleotide -> ? (69.7% of the activity with NAD+); Klebsiella aerogenes [Chowdhury 1998]
- L-Ala + H2O + nicotinamide guanine dinucleotide -> ? (71% of the activity with NAD+); Streptomyces fradiae [Vancura 1989]
- L-alanine + H2O + NAD+ -> pyruvate + NH3 + NADH + H+; Mycobacterium tuberculosis, Mycobacterium tuberculosis H37Rv [Saxena 2015, Fernandes 2015]
- L-alanine + H2O + NAD+ <=> pyruvate + NH3 + NADH + H+ (reversible oxidative deamination and reductive amination reactions); Streptomyces coelicolor, Streptomyces coelicolor A3(2), Streptomyces coelicolor ATCC BAA-471, Streptomyces coelicolor M145 [Van Wieren 2019]
- L-alanine + NAD+ + H2O <=> pyruvate + NH3 + NADH + H+; Geobacillus stearothermophilus [Nakane 2010]
- L-Asp + H2O + NAD+ <=> oxaloacetate + NH3 + NADH; Archaeoglobus fulgidus [Schröder 2004]
- L-homophenylalanine + H2O + NADH + H+ -> 2-oxo-4-phenylbutanoate + NH3 + NAD+; Mycobacterium tuberculosis [Fernandes 2015]
- L-homoserine + H2O + NAD+ -> 4-hydroxy-2-oxobutanoate + NH3 + NADH; Mycobacterium tuberculosis [Fernandes 2015]
- L-Ile + H2O + NAD+ -> 2-oxo-3-methylpentanoate + NH3 + NADH; Bilophila wadsworthia, Archaeoglobus fulgidus [Laue 2000, Schröder 2004]
- L-Ile + H2O + NAD+ -> 2-oxo-3-methylpentanoate + NH3 + NADH (0.1% of the activity with L-Ala); Thermus thermophilus [Vali 1980]
- L-Ile + H2O + NAD+ -> 2-oxo-3-methylpentanoate + NH3 + NADH (5% of the activity with L-Ala); Bacillus subtilis [Yoshida 1965, Vali 1980]
- L-leucine + H2O + NAD+ -> 4-methyl-2-oxopentanoate + NH3 + NADH; Mycobacterium tuberculosis [Fernandes 2015]
- L-methionine + H2O + NAD+ -> 4-(methylsulfanyl)-2-oxobutanoate + NH3 + NADH; Mycobacterium tuberculosis [Fernandes 2015]
- L-norleucine + H2O + NADH + H+ -> 2-oxohexanoate + NH3 + NAD+; Mycobacterium tuberculosis [Fernandes 2015]
- L-norvaline + H2O + NAD+ -> 2-oxopentanoate + NH3 + NADH; Anabaena cylindrica, Mycobacterium tuberculosis, Mycobacterium tuberculosis H37Rv [Rowell 1976, Fernandes 2015]
- L-norvaline + H2O + NAD+ -> 2-oxopentanoate + NH3 + NADH (at 4.6% of the activity with L-Ala); Bilophila wadsworthia [Laue 2000]
- L-norvaline + H2O + NAD+ <=> 2-oxopentanoate + NH3 + NADH; Bacillus subtilis, Lysinibacillus sphaericus, Klebsiella aerogenes [Yoshida 1965, Ohashima 1979, Chowdhury 1998]
- L-norvaline + H2O + NAD+ <=> 2-oxopentanoate + NH3 + NADH (1.5% of the activity with L-Ala); Geobacillus stearothermophilus [Sakamoto 1990]
- L-norvaline + H2O + NAD+ <=> 2-oxopentanoate + NH3 + NADH (in the reverse reaction 2-oxopentanoate reacts with 0.12% of the activity of pyruvate); Geobacillus stearothermophilus [Sakamoto 1990]
- L-norvaline + H2O + NAD+ <=> 2-oxopentanoate + NH3 + NADH (in the reverse reaction 2-oxopentanoate reacts with 6.6% of the activity of pyruvate); Geobacillus stearothermophilus [Sakamoto 1990]
- L-norvaline + H2O + NAD+ <=> 2-oxopentanoate + NH3 + NADH + H+; Streptomyces coelicolor [Van Wieren 2019]
- L-Ser + H2O + NAD+ -> 3-hydroxypyruvate + NH3 + NADH; Bacillus subtilis, Lysinibacillus sphaericus, Thermus thermophilus [Yoshida 1965, Itoh 1983, Vali 1980]
- L-Ser + H2O + NAD+ -> 3-hydroxypyruvate + NH3 + NADH (2.4% of the activity with L-Ala); Streptomyces phaeochromogenes [Itoh 1983]
- L-Ser + H2O + NAD+ -> 3-hydroxypyruvate + NH3 + NADH (7.9% of the activity with L-Ala); Priestia megaterium [Honorat 1990]
- L-Ser + H2O + NAD+ -> 3-hydroxypyruvate + NH3 + NADH (no activity); Streptomyces clavuligerus, Mycobacterium tuberculosis [Aharonowitz 1980, Hutter 1999]
- L-Ser + H2O + NAD+ <=> 3-hydroxypyruvate + NH3 + NADH; Lysinibacillus sphaericus, Archaeoglobus fulgidus [Ohashima 1979, Schröder 2004]
- L-Ser + H2O + NAD+ <=> 3-hydroxypyruvate + NH3 + NADH (3.5% of the activity with L-Ala); Geobacillus stearothermophilus [Sakamoto 1990]
- L-Ser + H2O + NAD+ <=> 3-hydroxypyruvate + NH3 + NADH (4.1% of the activity with L-Ala); Klebsiella aerogenes [Chowdhury 1998]
- L-Ser + H2O + NAD+ <=> 3-hydroxypyruvate + NH3 + NADH (in the reverse reaction 3-hydroxypyruvate reacts with 0.4% of the activity with pyruvate); Geobacillus stearothermophilus [Sakamoto 1990]
- L-Ser + H2O + NAD+ <=> 3-hydroxypyruvate + NH3 + NADH (in the reverse reaction 3-hydroxypyruvate reacts with 14.2% of the activity with pyruvate); Klebsiella aerogenes [Chowdhury 1998]
- L-serine + H2O + NAD+ -> 3-hydroxypyruvate + NH3 + NADH; Mycobacterium tuberculosis, Mycobacterium tuberculosis H37Rv [Fernandes 2015]
- L-serine + H2O + NAD+ <=> 3-hydroxypyruvate + NH3 + NADH + H+; Streptomyces coelicolor [Van Wieren 2019]
- L-Thr + H2O + NAD+ -> 3-hydroxy-2-oxobutyrate + NH3 + NADH; Archaeoglobus fulgidus [Schröder 2004]
- L-Val + H2O + NAD+ -> 3-methyl-2-oxobutanoate + NH3 + NADH; Lysinibacillus sphaericus, Archaeoglobus fulgidus [Ohashima 1979, Schröder 2004]
- L-Val + H2O + NAD+ -> 3-methyl-2-oxobutanoate + NH3 + NADH (0.2% of the activity with L-Ala); Thermus thermophilus [Vali 1980]
- L-Val + H2O + NAD+ -> 3-methyl-2-oxobutanoate + NH3 + NADH (1.5% of the activity with L-Ala); Klebsiella aerogenes [Chowdhury 1998]
- L-Val + H2O + NAD+ -> 3-methyl-2-oxobutanoate + NH3 + NADH (4.8% of the activity with L-Ala); Bilophila wadsworthia [Laue 2000]
- L-Val + H2O + NAD+ -> 3-methyl-2-oxobutanoate + NH3 + NADH (9% of the activity with L-Ala); Bacillus subtilis [Yoshida 1965, Vali 1980]
- L-valine + H2O + NAD+ -> 3-methyl-2-oxobutanoate + NH3 + NADH; Mycobacterium tuberculosis, Mycobacterium tuberculosis H37Rv [Fernandes 2015]
- L-valine + H2O + NAD+ <=> 3-methyl-2-oxobutanoate + NH3 + NADH + H+; Streptomyces coelicolor, Streptomyces coelicolor A3(2), Streptomyces coelicolor ATCC BAA-471, Streptomyces coelicolor M145 [Van Wieren 2019]
- oxaloacetate + NH3 + NADH + H+ <=> L-aspartate + H2O + NAD+; Helicobacter aurati [Hu 2020]
- oxaloacetate + NH3 + NADH -> L-Asp + H2O + NAD+; Lysinibacillus sphaericus, Bradyrhizobium japonicum, Anabaena cylindrica, Halobacterium salinarum, Bilophila wadsworthia [Itoh 1983, Mueller 1982, Keradjopoulos 1979, Kim 1977, Rowell 1976, Laue 2000]
- oxaloacetate + NH3 + NADH -> L-Asp + H2O + NAD+ (43.1% of the activity with pyruvate); Streptomyces phaeochromogenes [Itoh 1983]
- oxaloacetate + NH3 + NADH -> L-Asp + H2O + NAD+ (94% of maximal activity); Streptomyces fradiae [Vancura 1989]
- oxaloacetate + NH3 + NADH -> L-Asp + H2O + NAD+ (99% of the activity with pyruvate); Lysinibacillus sphaericus [Ohshima 1990]
- phenylpyruvate + NH3 + NADH -> L-phenylalanine + H2O + NAD+; Archaeoglobus fulgidus [Schröder 2004]
- pyruvate + NH3 + NADH + H+ -> L-Ala + H2O + NAD+; Bacillus subtilis [Lerchner 2016]
- pyruvate + NH3 + NADH + H+ <=> L-alanine + H2O + NAD+; Helicobacter aurati, Streptomyces coelicolor [Hu 2020, Van Wieren 2019]
- pyruvate + NH3 + NADH -> L-Ala + H2O + NAD+; Rhizobium leguminosarum [Lodwig 2004]
- pyruvate + NH3 + NADH -> L-alanine + H2O + NAD+; Bacillus subtilis [Ye 2009b]
- pyruvate + NH3 + NADH -> L-alanine + H2O + NAD+ (the structural analysis leads to the identification of a water molecule which is hydrogen bonded to the active site His 96 and probably drives the conversion of the iminopyruvate intermediate to a carbinolamine); Mycobacterium tuberculosis, Mycobacterium tuberculosis H37Rv [Tripathi 2008]
- pyruvate + NH3 + NADH <=> L-Ala + H2O + NAD+; Vibrio proteolyticus [Kato 2003]
- pyruvate + NH3 + NADPH + H+ -> L-Ala + H2O + NADP+ (NADPH is a poor cofactor for wild-type); Bacillus subtilis [Lerchner 2016]

Cofactors:
- independent of cytochrome c, assayed with ferricyanide as an electron acceptor; Ruegeria pomeroyi [Gorzynska 2006]
- the enzyme shows no activity with NADP+ and NADPH as cofactors; Helicobacter aurati [Hu 2020]
- 1,N6-etheno-NAD+ (45% of the activity with NAD+); Kitasatospora aureofaciens [Vancurova 1989]
- 1,N6-etheno-NAD+ (59% of the activity with NAD+); Streptomyces fradiae [Vancura 1989]
- 3-acetylpyridine-NAD+ (43% of the activity with NAD+); Klebsiella aerogenes [Chowdhury 1998]
- 3-acetylpyridine-NAD+ (62% of the activity with NAD+); Streptomyces fradiae [Vancura 1989]
- 3-acetylpyridine-NAD+ (as active as NAD+); Kitasatospora aureofaciens [Vancurova 1989]
- 3-pyridinealdehyde-NAD+ (5.0% of the activity with NAD+); Kitasatospora aureofaciens [Vancurova 1989]
- deamino-NAD+ (77% of the activity with NAD+); Streptomyces fradiae [Vancura 1989]
- deamino-NAD+ (81% of the activity with NAD+); Klebsiella aerogenes [Chowdhury 1998]
- deamino-NAD+ (90.2% of the activity with NAD+); Kitasatospora aureofaciens [Vancurova 1989]
- NAD+; Propionibacterium freudenreichii, Bacillus subtilis, Lysinibacillus sphaericus, Acholeplasma laidlawii, Priestia megaterium, Frankia sp., Cunninghamella elegans, Saccharopolyspora erythraea, Geobacillus stearothermophilus, Kitasatospora aureofaciens, Streptomyces fradiae, Pseudomonas sp., Bacillus cereus, Desulfovibrio sp., Desulforamulus ruminis, Weizmannia coagulans, Bacillus sp. (in: Bacteria), Streptomyces coelicolor, Streptomyces griseus, Streptomyces albus, Streptomyces olivochromogenes, Streptomyces phaeochromogenes, Streptomyces flaveus, Streptomyces bobili, Streptomyces roseochromogenus, Streptomyces ruber, Streptomyces aureus, Streptomyces lydicus, Streptomyces hygroscopicus, Streptomyces caespitosus, Streptomyces clavuligerus, Streptomyces griseoluteus, Kitasatospora albolonga, Micromonospora melanosporea, Streptomyces roseus, [Bacillus] caldolyticus, Anoxybacillus flavithermus, Desulfovibrio desulfuricans, Phormidium lapideum, Euglena gracilis, Bradyrhizobium japonicum, Anabaena cylindrica, Rhodobacter capsulatus, Thermus thermophilus, Halobacterium salinarum, Bacillus licheniformis, Bacillus thuringiensis, Bilophila wadsworthia, Mycobacterium tuberculosis, Rhizobium leguminosarum, Bacteria, Vibrio proteolyticus, Shewanella sp., Rhizobium sp., Mycolicibacterium smegmatis, Archaeoglobus fulgidus, Carnobacterium sp., Klebsiella aerogenes, Bacillus japonicum, Methanococcus maripaludis, Thermus caldophilus, Anabaena sp., Thielaviopsis paradoxa, Aphanothece halophytica, Alkalihalophilus pseudofirmus, Helicobacter aurati, Mycobacterium marinum, Mycobacterium sp. HE5, Amycolatopsis sulphurea [Crow 1987, Nitta 1974, Ohshima 1990, Glasfeld 1990, Honorat 1990, Schultz 1990, El-Awamry 1989, BRENDA reference 349542, Kuroda 1990, Ohshima 1989, Vancurova 1989, Vancura 1989, Vancurova 1988, Weiss 1988, Bellion 1987, Porumb 1987, Stams 1986, Ohshima 1985, Yoshida 1965, Itoh 1983, Bellion 1983, Lauwers 1983, Grimshaw 1981a, Grimshaw 1981b, Germano 1968]
- NAD+; further papers [Alizade 1975, Sawa 1994, Sulzman 1973, Muresan 1983, Mueller 1982, BRENDA reference 349567, Vali 1980, Keradjopoulos 1980, Aharonowitz 1980, Keradjopoulos 1979, Ohashima 1979, Kim 1977, Rowell 1976, Keradjopoulos 1974, McCowen 1974, Graefe 1974, Borris 1969, Keradjopoulos 1977, Laue 2000, Hutter 1998, Allaway 2000, Irwin 2001, Williamson 1974, Smith 1993, Delforge 1997]
- NAD+; further papers [Hutter 1999, Sedelnikova 1998, Kim 1998, Feng 2002, Vadas 2002, Galkin 1999, Usha 2002, Chowdhury 1998, Hutter B; Dick T 1989, Siranosian 1993, Berberich 1968, Brunhuber 1994, Irwin 2003, Lodwig 2004, Moore 2005, Bae 2003, Baysal 2002, Wada 2007, Zhang 2007, Baysal 2007, Agren 2008, Tripathi 2008, Nakane 2010, Pernil 2010, Lu 2013]
- NAD+; further papers [Al-Onazi 2011, Giffin 2012, BRENDA reference 762684, Ashida 2021, He 2018, Hu 2020, Jeong 2018, Jeong 2019, Van Wieren 2019, da Silva 2017, Aktas 2021]
- NAD+ (NADP+ does not serve as coenzyme); Archaeoglobus fulgidus [Schröder 2004]
- NAD+ (affinity for NAD+ immobilized through an N6 linkage, as opposed to an N1 linkage, replacement of the nitrogen with sulfur to produce an S6 linkage); Bacillus subtilis [Forde 2005]
- NAD+ (dependent on); Archaeoglobus fulgidus [Gallagher 2004]
- NAD+ (no activity with NADP+); Vibrio proteolyticus [Kato 2003]
- NAD+ (specific for); Geobacillus stearothermophilus, Rhodobacter capsulatus [Sakamoto 1990, Caballero 1989]
- NAD+ (wild-type enzyme and mutant enzyme R199I acts specifically on NAD+, mutant enzyme I198R is also active with NADP+); Phormidium lapideum [Ashida 2004]
- NAD+ (wild-type enzyme shows high activity with NAD+ and low activity with NADP+. The mutant enzymes D198G, D198A, D198V and D198L show higher efficiency with NADP+ than with NAD+ as coenzyme); Shewanella sp. [Ashida 2004]
- NADH; Propionibacterium freudenreichii, Bacillus subtilis, Lysinibacillus sphaericus, Acholeplasma laidlawii, Priestia megaterium, Frankia sp., Cunninghamella elegans, Saccharopolyspora erythraea, Geobacillus stearothermophilus, Rhodobacter capsulatus, Kitasatospora aureofaciens, Streptomyces fradiae, Pseudomonas sp., Bacillus cereus, Desulfovibrio sp., Desulforamulus ruminis, Weizmannia coagulans, Bacillus sp. (in: Bacteria), Streptomyces coelicolor, Streptomyces griseus, Streptomyces albus, Streptomyces olivochromogenes, Streptomyces phaeochromogenes, Streptomyces flaveus, Streptomyces bobili, Streptomyces roseochromogenus, Streptomyces ruber, Streptomyces aureus, Streptomyces lydicus, Streptomyces hygroscopicus, Streptomyces caespitosus, Streptomyces clavuligerus, Streptomyces griseoluteus, Kitasatospora albolonga, Micromonospora melanosporea, Streptomyces roseus, [Bacillus] caldolyticus, Anoxybacillus flavithermus, Desulfovibrio desulfuricans, Phormidium lapideum, Euglena gracilis, Bradyrhizobium japonicum, Anabaena cylindrica, Thermus thermophilus, Halobacterium salinarum, Bacillus licheniformis, Bacillus thuringiensis, Bilophila wadsworthia, Mycobacterium tuberculosis, Rhizobium leguminosarum, Bacteria, Vibrio proteolyticus, Shewanella sp., Rhizobium sp., Mycolicibacterium smegmatis, Archaeoglobus fulgidus, Carnobacterium sp., Klebsiella aerogenes, Bacillus japonicum, Thermus caldophilus, Anabaena sp., Thielaviopsis paradoxa, Aphanothece halophytica, Alkalihalophilus pseudofirmus, Helicobacter aurati, Mycobacterium marinum, Mycobacterium sp. HE5, Amycolatopsis sulphurea [Crow 1987, Nitta 1974, Ohshima 1990, Glasfeld 1990, Honorat 1990, Schultz 1990, El-Awamry 1989, BRENDA reference 349542, Kuroda 1990, Ohshima 1989, Caballero 1989, Vancurova 1989, Vancura 1989, Vancurova 1988, Weiss 1988, Bellion 1987, Porumb 1987, Stams 1986, Ohshima 1985, Yoshida 1965, Itoh 1983, Bellion 1983, Lauwers 1983, Grimshaw 1981a, Grimshaw 1981b]
- NADH; further papers [Germano 1968, Alizade 1975, Sawa 1994, Sulzman 1973, Muresan 1983, Mueller 1982, BRENDA reference 349567, Vali 1980, Keradjopoulos 1980, Aharonowitz 1980, Keradjopoulos 1979, Ohashima 1979, Kim 1977, Rowell 1976, Keradjopoulos 1974, McCowen 1974, Graefe 1974, Borris 1969, Keradjopoulos 1977, Laue 2000, Hutter 1998, Allaway 2000, Irwin 2001, Williamson 1974, Smith 1993]

References:
[Crow 1987] Crow, V.L. Properties of alanine dehydrogenase and aspartase from Propionibacterium freudenreichii subsp. shermanii (1987), Appl. Environ. Microbiol., 53, 1885-1892.
[Nitta 1974] Nitta, Y.; Yasuda, Y.; Tochikubo, K.; Hachisuka, Y. L-Amino acid dehydrogenases in Bacillus subtilis spores (1974), J. Bacteriol., 117, 588-592.
[Sakamoto 1990] Sakamoto, Y.; Nagata, S.; Esaki, N.; Tanaka, H.; Soda, K. Gene cloning, purification and characterization of thermostable alanine dehydrogenase of bacillus stearothermophilus (1990), J. Ferment. Bioeng., 69, 154-158.
[Ohshima 1990] Ohshima, T.; Sakane, M.; Yamazaki, T.; Soda, K. Thermostable alanine dehydrogenase from thermophilic Bacillus sphaericus DSM 462. Purification, characterization and kinetic mechanism (1990), Eur. J. Biochem., 191, 715-720.
[Glasfeld 1990] Glasfeld, A.; Leanz, G.F.; Benner, S.A. The stereospecificities of seven dehydrogenases from Acholeplasma laidlawii. The simplest historical model that explains dehydrogenase stereospecificity (1990), J. Biol. Chem., 265, 11692-11699.
[Honorat 1990] Honorat, A.; Monot, F.; Ballerini, D. Synthesis of L-alanine and L-valine by enzyme systems from Bacillus megaterium (1990), Enzyme Microb. Technol., 12, 515-520.
[Schultz 1990] Schultz, N.A.; Benson, D.R. Enzymes of ammonia assimilation in hyphae and vesicles of Frankia sp. strain CpI1 (1990), J. Bacteriol., 172, 1380-1384.
[El-Awamry 1989] El-Awamry, Z.A.; El-Rahmany, T.A. Partial purification and properties of Cunninghamella elegans L-alanine dehydrogenase (1989), Zentralbl. Mikrobiol., 144, 231-240.
[BRENDA reference 349542] BRENDA reference 349542 
[Kuroda 1990] Kuroda, S.; Tanizawa, K.; Sakamoto, Y.; Tanaka, H.; Soda, K. Alanine dehydrogenases from two Bacillus species with distinct thermostabilities: molecular cloning, DNA and protein sequence determination, and structural comparison with other NAD(P)(+)-dependent dehydrogenases (1990), Biochemistry, 29, 1009-1015.
[Ohshima 1989] Ohshima, T.; Wandrey, C.; Conrad, D. Continous production of 3-fluoro-L-alanine dehydrogenase (1989), Biotechnol. Bioeng., 34, 394-397.
[Caballero 1989] Caballero, F.J.; Cardenas, J.; Castillo, F. Purification and properties of L-alanine dehydrogenase of the phototrophic bacterium Rhodobacter capsulatus E1F1 (1989), J. Bacteriol., 171, 3205-3210.
[Vancurova 1989] Vancurova, I.; Vancura, A.; Volc, J.; Neuzil, J.; Behal, V. A further characterization of alanine dehydrogenase from Streptomyces aureofaciens (1989), J. Basic Microbiol., 29, 185-189.
[Vancura 1989] Vancura, A.; Vancurova, I.; Volc, J.; Jones, S.K.T.; Flieger, M.; Basarova, G.; Behal, V. Alanine dehydrogenase from Streptomyces fradiae. Purification and properties (1989), Eur. J. Biochem., 179, 221-227.
[Vancurova 1988] Vancurova, I.; Vancura, A.; Volc, J.; Neuzil, J.; Flieger, M.; Basarova, G.; Behal, V. Purification and partial characterization of alanine dehydrogenase from Streptomyces aureofaciens (1988), Arch. Microbiol., 150, 438-440.
[Weiss 1988] Weiss, P.M.; Chen, C.Y.; Cleland, W.W.; Cook, P.F. Use of primary deuterium and 15N isotope effects to deduce the relative rates of steps in the mechanisms of alanine and glutamate dehydrogenases (1988), Biochemistry, 27, 4814-4822.
[Bellion 1987] Bellion, E.; Tan, F. An NAD+-dependent alanine dehydrogenase from a methylotrophic bacterium (1987), Biochem. J., 244, 565-570.
[Porumb 1987] Porumb, H.; Vancea, D.; Muresan, L.; Presecan, E.; Lascu, I.; Petrescu, I.; Porumb, T.; Pop, R.; Barzu, O. Structural and catalytic properties of L-alanine dehydrogenase from Bacillus cereus (1987), J. Biol. Chem., 262, 4610-4615.
[Stams 1986] Stams, A.J.M.; Hansen, T.A. Metabolism of L-alanine in Desulfotomaculum ruminis and two marine Desulfovibrio strains (1986), Arch. Microbiol., 145, 277-279.
[Ohshima 1985] Ohshima, T.; Wandrey, C.; Sugiura, M.; Soda, K. Screening of thermostable leucine and alanine dehydrogenases in thermophilic Bacillus strains (1985), Biotechnol. Lett., 7, 871-876.
[Yoshida 1965] Yoshida, A.; Freese, E. Enzymic properties of Alanine dehydrogenase of Bacillus subtilis (1965), Biochim. Biophys. Acta, 96, 248-262.
[Itoh 1983] Itoh, N.; Morikawa, R.; Itoh, N.; Morikawa, R. Crystallization and properties of L-alanine dehydrogenase from Streptomyces phaeochromogenes (1983), Agric. Biol. Chem., 47, 2511-2519.
[Bellion 1983] Bellion, E.; Bolbot, J.A. Nitrogen assimilation in facultative methylotrophic bacteria (1983), Curr. Microbiol., 9, 37-44.
[Lauwers 1983] Lauwers, A.M.; Heinen, W. Thermal properties of enzymes from Bacillus flavothermus, grown between 34 and 70¦C (1983), Antonie van Leeuwenhoek, 49, 191-201.
[Grimshaw 1981a] Grimshaw, C.E.; Cleland, W.W. Kinetic mechanism of Bacillus subtilis L-alanine dehydrogenase (1981), Biochemistry, 20, 5650-5655.
[Grimshaw 1981b] Grimshaw, C.E.; Cook, P.F.; Cleland, W.W. Use of isotope effects and pH studies to determine the chemical mechanism of Bacillus subtilis L-alanine dehydrogenase (1981), Biochemistry, 20, 5655-5661.
[Germano 1968] Germano, G.J.; Anderson, K.E. Purification and properties of L-alanine dehydrogenase from Desulfovibrio desulfuricans (1968), J. Bacteriol., 96, 55-60.
[Alizade 1975] Alizade, M.A.; Bressler, R.; Brendel, K. Stereochemistry of the hydrogen transfer to NAD catalyzed by (S)alanine dehydrogenase from Bacillus subtilis (1975), Biochim. Biophys. Acta, 397, 5-8.
[Sawa 1994] Sawa, Y.; Tani, M.; Murata, K.; Shibata, H.; Ochiai, H. Purification and characterization of alanine dehydrogenase from a cyanobacterium, Phormidium lapideum (1994), J. Biochem., 116, 995-1000.
[Sulzman 1973] Sulzman, F.M.; Edmunds, L.N. Characterization of circadian oscillations in alanine dehydrogenase activity in non-dividing populations of Euglena gracilis (Z) (1973), Biochim. Biophys. Acta, 320, 594-609.
[Muresan 1983] Muresan, L.; Vancea, D.; Presecan, E.; Porumb, H.; Lascu, I.; Oarga, M.; Matinca, D.; Abrudan, I.; Barzu, O. Catalytic properties of Sepharose-bound L-alanine dehydrogenase from Bacillus cereus (1983), Biochim. Biophys. Acta, 742, 617-622.
[Mueller 1982] Mueller, P.; Werner, D. Alanine dehydrogenase from bacteroids and free living cells of Rhizobium japonicum (1982), Z. Naturforsch. C, 37, 927-936.
[BRENDA reference 349567] BRENDA reference 349567 
[Vali 1980] Vali, Z.; Kilar, F.; Lakatos, S.; Venyaminov, S.A.; Zavodszky, P. L-Alanine dehydrogenase from Thermus thermophilus (1980), Biochim. Biophys. Acta, 615, 34-47.
[Keradjopoulos 1980] Keradjopoulos, D.; Holldorf, A.W. Salt-dependent conformational changes of alanine dehydrogenase from Halobacterium salinarium (1980), FEBS Lett., 112, 183-185.
[Aharonowitz 1980] Aharonowitz, Y.; Friedrich, C.G. Alanine dehydrogenase of the beta-lactam antibiotic producer Streptomyces clavuligerus (1980), Arch. Microbiol., 125, 137-142.
[Keradjopoulos 1979] Keradjopoulos, D.; Holldorf, A.W. Purification and properties of alanine dehydrogenase from Halobacterium salinarium (1979), Biochim. Biophys. Acta, 570, 1-10.
[Ohashima 1979] Ohashima, T.; Soda, K. Purification and properties of alanine dehydrogenase from Bacillus sphaericus (1979), Eur. J. Biochem., 100, 29-39.
[Kim 1977] Kim, E.K.; Fitt, P.S. Partial purification and properties of Halobacterium cutirubrum L-alanine dehydrogenase (1977), Biochem. J., 161, 313-320.
[Rowell 1976] Rowell, P.; Stewart, W.D.P. Alanine dehydrogenase of the N2-fixing blue-green alga, Anbabaena cylindrica (1976), Arch. Microbiol., 107, 115-124.
[Keradjopoulos 1974] Keradjopoulos, D.; Wulff, K. Thermophilic alanine dehydrogenase from Halobacterium salinarium (1974), Can. J. Biochem., 52, 1033-1037.
[McCowen 1974] McCowen, S.M.; Phibbs, P.V. Regulation of alanine dehydrogenase in Bacillus (licheniformis) (1974), J. Bacteriol., 118, 590-597.
[Graefe 1974] Graefe, U.; Bocker, H.; Reinhardt, G.; Tkocz, H.; Thrum, H. Activity of alanine dehydrogenase and production of antibiotic in cultures of Streptomyces hygroscopicus JA 6599 (1974), Z. Allg. Mikrobiol., 14, 181-192.
[Borris 1969] Borris, D.P.; Aronson, J.N. Relationship of L-alanine and L-glutamate dehydrogenases of Bacillus thuringienses (1969), Biochim. Biophys. Acta, 191, 716-718.
[Keradjopoulos 1977] Keradjopoulos, D.; Holldorf, A.W. Thermophilic character of enzymes from extreme halophilic bacteria (1977), FEMS Microbiol. Lett., 1, 179-182.
[Laue 2000] Laue, H.; Cook, A.M. Purification, properties and primary structure of alanine dehydrogenase involved in taurine metabolism in the anaerobe Bilophila wadsworthia (2000), Arch. Microbiol., 174, 162-167.
[Hutter 1998] Hutter, B.; Singh, M. Host vector system for high-level expression and purification of recombinant, enzymically active alanine dehydrogenase of Mycobacterium tuberculosis (1998), Gene, 212, 21-29.
[Allaway 2000] Allaway, D.; Lodwig, E.M.; Crompton, L.A.; Wood, M.; Parsons, R.; Wheeler, T.R.; Poole, P.S. Identification of alanine dehydrogenase and its role in mixed secretion of ammonium and alanine by pea bacteroids (2000), Mol. Microbiol., 36, 508-515.
[Irwin 2001] Irwin, J.A.; Gudmundsson, H.M.; Marteinsson, V.T.; Hreggvidsson, G.O.; Lanzetti, A.J.; Alfredsson, G.A.; Engel, P.C. Characterization of alanine and malate dehydrogenases from a marine psychrophile strain PA-43 (2001), Extremophiles, 5, 199-211.
[Williamson 1974] Williamson, D.H. L-Alanin (1974), Methods Enzym. Anal. , 3rd Ed. (Bergmeyer, H. U. , ed. ), 2, 1724-1727.
[Smith 1993] Smith, M.T.; Emerich, D.W. Alanine dehydrogenase from soybean nodule bacteroids: purification and properties (1993), Arch. Biochem. Biophys., 304, 379-385.
[Delforge 1997] Delforge, D.; Devreese, B.; Dieu, M.; Delaive, E.; Van Beeumen, J.; Remacle, J. Identification of lysine 74 in the pyruvate binding site of alanine dehydrogenase from Bacillus subtilis. Chemical modification with 2,4,6-trinitrobenzenesulfonic acid, n-succinimidyl 3-(2-pyridyldithio)propionate, and 5'-(p-(fluorosulfonyl)benzoyl)adenosine (1997), J. Biol. Chem., 272, 2276-2284.
[Hutter 1999] Hutter, B.; Singh, M. Properties of the 40 kDa antigen of Mycobacterium tuberculosis, a functional L-alanine dehydrogenase (1999), Biochem. J., 343, 669-672.
[Sedelnikova 1998] Sedelnikova, S.; Rice, D.W.; Shibata, H.; Sawa, Y.; Baker, P.J. Crystallization of the alanine dehydrogenase from Phormidium lapideum (1998), Acta Crystallogr. Sect. D, 54, 407-408.
[Kim 1998] Kim, S.J.; Lee, W.Y.; Kim, K.H. Unusual allosteric property of L-alanine dehydrogenase from Bacillus subtilis (1998), J. Biochem. Mol. Biol., 31, 25-30.
[Feng 2002] Feng, Z.; Caceres, N.E.; Sarath, G.; Barletta, R.G. Mycobacterium smegmatis L-Alanine Dehydrogenase (Ald) Is Required for Proficient Utilization of Alanine as a Sole Nitrogen Source and Sustained Anaerobic Growth (2002), J. Bacteriol., 184, 5001-5010.
[Vadas 2002] Vadas, A.J.; Schroder, I.; Monbouquette, H.G. Room-temperature synthesis of L-alanine using the alanine dehydrogenase of the hyperthermophilic archaeon archaeoglobusfulgidus (2002), Biotechnol. Prog., 18, 909-911.
[Galkin 1999] Galkin, A.; Kulakova, L.; Ashida, H.; Sawa, Y.; Esaki, N. Cold-adapted alanine dehydrogenases from two antarctic bacterial strains: gene cloning, protein characterization, and comparison with mesophilic and thermophilic counterparts (1999), Appl. Environ. Microbiol., 65, 4014-4020.
[Usha 2002] Usha, V.; Jayaraman, R.; Toro, J.C.; Hoffner, S.E.; Das, K.S. Glycine and alanine dehydrogenase activities are catalyzed by the same protein in Mycobacterium smegmatis: upregulation of both activities under microaerophilic adaptation (2002), Can. J. Microbiol., 48, 7-13.
[Chowdhury 1998] Chowdhury, E.K.; Saitoh, T.; Nagata, S.; Ashiuchi, M.; Misono, H. Alanine dehydrogenase from Enterobacter aerogenes: purification, characterization, and primary structure (1998), Biosci. Biotechnol. Biochem., 62, 2357-2363.
[Hutter B; Dick T 1989] Hutter B; Dick T Increased alanine dehydrogenase activity during dormancy in Mycobacterium smegmatis (1989), FEMS Microbiol. Lett., 167, 7-11.
[Siranosian 1993] Siranosian, Kathryn Jaacks; Ireton, Keith; Grossman, Alan D. Alanine dehydrogenase (ald) is required for normal sporulation in Bacillus subtilis (1993), J. Bacteriol., 175, 6789-6796.
[Berberich 1968] Berberich, Robert; Kaback, Michael; Freese, Ernst. D-Amino acids as inducers of L-alanine dehydrogenase in Bacillus subtilis (1968), J. Biol. Chem., 243, 1008-1013.
[Brunhuber 1994] Brunhuber, N.M.W.; Blanchard, J.S. The biochemistry and enzymology of amino acid dehydrogenases (1994), Crit. Rev. Biochem. Mol. Biol., 29, 415-467.
[Irwin 2003] Irwin, J.A.; Lynch, S.V.; Coughlan, S.; Baker, P.J.; Gudmundsson, H.M.; Alfredsson, G.A.; Rice, D.W.; Engel, P.C. Alanine dehydrogenase from the psychrophilic bacterium strain PA-43: overexpression, molecular characterization, and sequence analysis (2003), Extremophiles, 7, 135-143.
[Schröder 2004] Schröder, I.; Vadas, A.; Johnson, E.; Lim, S.; Monbouquette, H.G. A novel archaeal alanine dehydrogenase homologous to ornithine cyclodeaminase and mu-crystallin (2004), J. Bacteriol., 186, 7680-7689.
[Lodwig 2004] Lodwig, E.; Kumar, S.; Allaway, D.; Bourdes, A.; Prell, J.; Priefer, U.; Poole, P. Regulation of L-alanine dehydrogenase in Rhizobium leguminosarum bv. viciae and its role in pea nodules (2004), J. Bacteriol., 186, 842-849.
[Moore 2005] Moore, B.C.; Leigh, J.A. Markerless mutagenesis in Methanococcus maripaludis demonstrates roles for alanine dehydrogenase, alanine racemase, and alanine permease (2005), J. Bacteriol., 187, 972-979.
[Bae 2003] Bae, J.D.; Cho, Y.J.; Kim, D.I.; Lee, D.S.; Shin, H.J. Purification and biochemical characterization of recombinant alanine dehydrogenase from Thermus caldophilus GK24 (2003), J. Microbiol. Biotechnol., 13, 628-631.
[Gallagher 2004] Gallagher, D.T.; Monbouquette, H.G.; Schroder, I.; Robinson, H.; Holden, M.J.; Smith, N.N. Structure of alanine dehydrogenase from Archaeoglobus: active site analysis and relation to bacterial cyclodeaminases and mammalian mu crystallin (2004), J. Mol. Biol., 342, 119-130.
[Kato 2003] Kato, S.i.; Ohshima, T.; Galkin, A.; Kulakova, L.; Yoshimura, T.; Esaki, N. Purification and characterization of alanine dehydrogenase from a marine bacterium,Vibrio proteolyticus (2003), J. Mol. Catal. B, 23, 373-378.
[Ashida 2004] Ashida, H.; Galkin, A.; Kulakova, L.; Sawa, Y.; Nakajima, N.; Esaki, N. Conversion of cofactor specificities of alanine dehydrogenases by site-directed mutagenesis (2004), J. Mol. Catal. B, 30, 173-176.
[Baysal 2002] Baysal, S.H.; Yasa, I.; Uslan, A.H. Screening and simple purification of alanine dehydrogenase in Bacillus strains (2002), Prep. Biochem. Biotechnol., 32, 277-285.
[Forde 2005] Forde, J.; Oakey, L.; Jennings, L.; Mulcahy, P. Fundamental differences in bioaffinity of amino acid dehydrogenases for N6- and S6-linked immobilized cofactors using kinetic-based enzyme-capture strategies (2005), Anal. Biochem., 338, 102-112.
[Wada 2007] Wada, M.; Narita, K.; Yokota, A. Alanine production in an H+-ATPase- and lactate dehydrogenase-defective mutant of Escherichia coli expressing alanine dehydrogenase (2007), Appl. Microbiol. Biotechnol., 76, 819-825.
[Zhang 2007] Zhang, X.; Jantama, K.; Moore, J.C.; Shanmugam, K.T.; Ingram, L.O. Production of L-alanine by metabolically engineered Escherichia coli (2007), Appl. Microbiol. Biotechnol., 77, 355-366.
[Baysal 2007] Baysal, S.H.; Uslan, A.H.; Pala, H.H.; Tuncoku, O. Encapsulation of PEG-urease/PEG-AlaDH within sheep erythrocytes and determination of the systems activity in lowering blood levels of urea in animal models (2007), Artif. Cells Blood Substit. Immobil. Biotechnol., 35, 391-403.
[Agren 2008] Agren, D.; Stehr, M.; Berthold, C.L.; Kapoor, S.; Oehlmann, W.; Singh, M.; Schneider, G. Three-dimensional structures of apo- and holo-L-alanine dehydrogenase from Mycobacterium tuberculosis reveal conformational changes upon coenzyme binding (2008), J. Mol. Biol., 377, 1161-1173.
[Gorzynska 2006] Gorzynska, A.K.; Denger, K.; Cook, A.M.; Smits, T.H. Inducible transcription of genes involved in taurine uptake and dissimilation by Silicibacter pomeroyi DSS-3T (2006), Arch. Microbiol., 185, 402-406.
[Ye 2009b] Ye, W.; Huo, G.; Chen, J.; Liu, F.; Yin, J.; Yang, L.; Ma, X. Heterologous expression of the Bacillus subtilis (natto) alanine dehydrogenase in Escherichia coli and Lactococcus lactis (2009), Microbiol. Res., 165, 268-775.
[Tripathi 2008] Tripathi, S.; Ramachandran, R. Crystal structures of the Mycobacterium tuberculosis secretory antigen alanine dehydrogenase (Rv2780) in apo and ternary complex forms captures "open" and "closed" enzyme conformations (2008), Proteins Struct. Funct. Genet., 72, 1089-1095.
[Nakane 2010] Nakane, K.; Suye, S.; Ueno, T.; Ohno, Y.; Ishikawa, T.; Ogihara, T.; Ogata, N. Coimmobilization of malic enzyme and alanine dehydrogenase on organic-inorganic hybrid gel fibers and the production of L-alanine from malic acid using the fibers with coenzyme regeneration (2010), J. Appl. Polym. Sci., 116, 2901-2905.
[Pernil 2010] Pernil, R.; Herrero, A.; Flores, E. Catabolic function of compartmentalized alanine dehydrogenase in the heterocyst-forming cyanobacterium Anabaena sp. strain PCC 7120 (2010), J. Bacteriol., 192, 5165-5172.
[Lu 2013] Lu, X.; Yi, Q.; Zhang, G.; Zhu, X.; Zhou, H.; Dong, H. Crystallization and preliminary X-ray analysis of an alanine dehydrogenase from Bacillus megaterium WSH-002 (2013), Acta Crystallogr. Sect. F, 69, 934-936.
[Al-Onazi 2011] Al-Onazi, M.; Al-Dahain, S.; El-Ansary, A.; Marraiki, N. Isolation and characterization of Thielaviopsis paradoxa L-alanine dehydrogenase (2011), Asian J. Appl. Sci., 4, 702-711.
[Giffin 2012] Giffin, M.M.; Modesti, L.; Raab, R.W.; Wayne, L.G.; Sohaskey, C.D. ald of Mycobacterium tuberculosis encodes both the alanine dehydrogenase and the putative glycine dehydrogenase (2012), J. Bacteriol., 194, 1045-1054.
[Lerchner 2016] Lerchner, A.; Jarasch, A.; Skerra, A. Engineering of alanine dehydrogenase from Bacillus subtilis for novel cofactor specificity (2016), Biotechnol. Appl. Biochem., 63, 616-624 .
[Saxena 2015] Saxena, S.; Samala, G.; Sridevi, J.P.; Devi, P.B.; Yogeeswari, P.; Sriram, D. Design and development of novel Mycobacterium tuberculosis L-alanine dehydrogenase inhibitors (2015), Eur. J. Med. Chem., 92, 401-414 .
[Fernandes 2015] Fernandes, P.; Aldeborgh, H.; Carlucci, L.; Walsh, L.; Wasserman, J.; Zhou, E.; Lefurgy, S.; Mundorff, E. Alteration of substrate specificity of alanine dehydrogenase (2015), Protein Eng. Des. Sel., 28, 29-35 .
[BRENDA reference 762684] BRENDA reference 762684 
[Ashida 2021] Ashida, H.; Sawa, Y.; Yoshimura, T. Enzymatic determination of D-alanine with L-alanine dehydrogenase and alanine racemase (2021), Biosci. Biotechnol. Biochem., 85, 2221-2223 .
[He 2018] He, G.; Xu, S.; Wang, S.; Zhang, Q.; Liu, D.; Chen, Y.; Ju, J.; Zhao, B. A conserved residue of L-alanine dehydrogenase from Bacillus pseudofirmus, Lys-73, participates in the catalytic reaction through hydrogen bonding (2018), Enzyme Microb. Technol., 110, 61-68 .
[Hu 2020] Hu, X.; Bai, Y.; Fan, T.P.; Zheng, X.; Cai, Y. A novel type alanine dehydrogenase from Helicobacter aurati molecular characterization and application (2020), Int. J. Biol. Macromol., 161, 636-642 .
[Jeong 2018] Jeong, J.A.; Park, S.W.; Yoon, D.; Kim, S.; Kang, H.Y.; Oh, J.I. Roles of alanine dehydrogenase and induction of its gene in Mycobacterium smegmatis under respiration-inhibitory conditions (2018), J. Bacteriol., 200, e00152-18 .
[Jeong 2019] Jeong, J.A.; Oh, J.I. Alanine dehydrogenases in mycobacteria (2019), J. Microbiol., 57, 81-92 .
[Van Wieren 2019] Van Wieren, A.; Cook, R.; Majumdar, S. Characterization of alanine dehydrogenase and its effect on Streptomyces coelicolorA3(2) development in liquid culture (2019), J. Mol. Microbiol. Biotechnol., 29, 57-65 .
[da Silva 2017] da Silva, E.; Gomez-Vallejo, V.; Llop, J.; Lopez-Gallego, F. Structural, kinetic and operational characterization of an immobilized L-aminoacid dehydrogenase (2017), Process Biochem., 57, 80-86 .
[Aktas 2021] Aktas, F. Heterologous expression and partial characterization of a new alanine dehydrogenase from Amycolatopsis sulphurea (2021), Protein J., 40, 342-347 .